Organism: Homo sapiens
Source: UniProt family, family

Members (5):
1. LRFN1, LRFN2, LRFN3, LRFN4, LRFN5

Category: LRFN